RNA-3prime-Cytidine-3prime-P (cpd37197) in ModelSEED biochemistry

formula C9H11N3O11P2R, charge -3; SMILES *OP(=O)([O-])OC[C@H]1O[C@@H](n2ccc(N)nc2=O)[C@H](O)[C@@H]1OP(=O)([O-])[O-]

Synonyms: an [RNA]-3'-cytidine-3'-phosphate

MetaCyc RNA-3prime-Cytidine-3prime-P

Formed in:
- H2O + RNA-Containing-Cytidine <=> H+ + 5Prime-OH-Terminated-RNAs + RNA-3prime-Cytidine-3prime-P (rxn40793, EC 3.1.27.5)
- H2O + RNA-3-Cytidine-23-Cyclophosphate <=> H+ + RNA-3prime-Cytidine-3prime-P (rxn46621)
- H2O + RNA-Containing-Cytidine-Adenosine <=> 2 H+ + 5prime-Hydroxy-Adenosine-3prime-RNA + RNA-3prime-Cytidine-3prime-P (rxn47749)